Spermine degradation: steps and enzymes across species

Class: Amine and polyamine degradation. Curated in 12 organisms.

Members:
- Spermidine N(1)-acetyltransferase (EC 2.3.1.57), 4 proteins: an alkane-alpha,omega-diamine + acetyl-CoA = an N-acetylalkane-alpha,omega-diamine + CoA + H(+); spermidine + acetyl-CoA = N(1)-acetylspermidine + CoA + H(+); spermidine + acetyl-CoA = N(8)-acetylspermidine + CoA + H(+); spermine + acetyl-CoA = N(1)-acetylspermine + CoA + H(+)
- Spermine oxidase (EC 1.5.3.16), 2 proteins: spermine + O2 + H2O = 3-aminopropanal + spermidine + H2O2
- Probable spermine N(1)-acetyltransferase (EC 2.3.1.57), 1 protein: an alkane-alpha,omega-diamine + acetyl-CoA = an N-acetylalkane-alpha,omega-diamine + CoA + H(+); spermine + acetyl-CoA = N(1)-acetylspermine + CoA + H(+)
- Spermine/spermidine N(1)-acetyltransferase (EC 2.3.1.57), 1 protein: an alkane-alpha,omega-diamine + acetyl-CoA = an N-acetylalkane-alpha,omega-diamine + CoA + H(+); spermine + acetyl-CoA = N(1)-acetylspermine + CoA + H(+); spermidine + acetyl-CoA = N(1)-acetylspermidine + CoA + H(+)
- Gamma-glutamylpolyamine synthetase GlnA2 (EC 6.3.1.-), 1 protein: putrescine + L-glutamate + ATP = gamma-L-glutamylputrescine + ADP + phosphate + H(+); spermine + L-glutamate + ATP = gamma-L-glutamylspermine + ADP + phosphate + H(+); spermidine + L-glutamate + ATP = gamma-L-glutamylspermidine + ADP + phosphate + H(+); cadaverine + L-glutamate + ATP = gamma-L-glutamylcadaverine + ADP + phosphate + H(+)
- Gamma-glutamylpolyamine synthetase GlnA3 (EC 6.3.1.-), 1 protein: spermine + L-glutamate + ATP = gamma-L-glutamylspermine + ADP + phosphate + H(+); spermidine + L-glutamate + ATP = gamma-L-glutamylspermidine + ADP + phosphate + H(+); putrescine + L-glutamate + ATP = gamma-L-glutamylputrescine + ADP + phosphate + H(+); cadaverine + L-glutamate + ATP = gamma-L-glutamylcadaverine + ADP + phosphate + H(+)
- Polyamine oxidase 1 (EC 1.5.3.16, 1.5.3.17), 1 protein: spermine + O2 + H2O = 3-aminopropanal + spermidine + H2O2; N(1)-acetylspermine + O2 + H2O = 3-acetamidopropanal + spermidine + H2O2; norspermine + O2 + H2O = norspermidine + 3-aminopropanal + H2O2; thermospermine + O2 + H2O = 3-aminopropanal + spermidine + H2O2
- Polyamine oxidase 2 (EC 1.5.3.-), 1 protein: spermine + O2 + H2O = 3-aminopropanal + spermidine + H2O2; N(1)-acetylspermine + O2 + H2O = 3-acetamidopropanal + spermidine + H2O2; spermidine + O2 + H2O = 3-aminopropanal + putrescine + H2O2
- Polyamine oxidase 3 (EC 1.5.3.17), 1 protein: spermine + O2 + H2O = 3-aminopropanal + spermidine + H2O2; spermidine + O2 + H2O = 3-aminopropanal + putrescine + H2O2; N(1)-acetylspermine + O2 + H2O = 3-acetamidopropanal + spermidine + H2O2; N(1)-acetylspermidine + O2 + H2O = 3-acetamidopropanal + putrescine + H2O2; thermospermine + O2 + H2O = 3-aminopropanal + spermidine + H2O2
- Probable polyamine oxidase 4 (EC 1.5.3.16), 1 protein: spermine + O2 + H2O = 3-aminopropanal + spermidine + H2O2; spermidine + O2 + H2O = 3-aminopropanal + putrescine + H2O2
- Probable polyamine oxidase 5 (EC 1.5.3.-), 1 protein: spermine + O2 + H2O = 3-aminopropanal + spermidine + H2O2; N(1)-acetylspermine + O2 + H2O = 3-acetamidopropanal + spermidine + H2O2; norspermine + O2 + H2O = norspermidine + 3-aminopropanal + H2O2; thermospermine + O2 + H2O = 3-aminopropanal + spermidine + H2O2
- Polyamine oxidase 1 (EC 1.5.3.14, 1.5.3.15), 1 protein: spermidine + O2 + H2O = 4-aminobutanal + propane-1,3-diamine + H2O2; N(8)-acetylspermidine + O2 + H2O = 4-acetamidobutanal + propane-1,3-diamine + H2O2; spermine + O2 + H2O = N-(3-aminopropyl)-4-aminobutanal + propane-1,3-diamine + H2O2; N(1)-acetylspermine + O2 + H2O = N-(3-acetamidopropyl)-4-aminobutanal + propane-1,3-diamine + H2O2
- Polyamine oxidase 1 (EC 1.5.3.-), 1 protein: spermine + O2 + H2O = 3-aminopropanal + spermidine + H2O2; N(1)-acetylspermine + O2 + H2O = 3-acetamidopropanal + spermidine + H2O2; norspermine + O2 + H2O = norspermidine + 3-aminopropanal + H2O2; thermospermine + O2 + H2O = 3-aminopropanal + spermidine + H2O2
- Polyamine oxidase 3 (EC 1.5.3.-), 1 protein: spermine + O2 + H2O = 3-aminopropanal + spermidine + H2O2; N(1)-acetylspermine + O2 + H2O = 3-acetamidopropanal + spermidine + H2O2; norspermine + O2 + H2O = norspermidine + 3-aminopropanal + H2O2; spermidine + O2 + H2O = 3-aminopropanal + putrescine + H2O2; thermospermine + O2 + H2O = 3-aminopropanal + spermidine + H2O2
- Polyamine oxidase 4 (EC 1.5.3.-), 1 protein: spermine + O2 + H2O = 3-aminopropanal + spermidine + H2O2; norspermine + O2 + H2O = norspermidine + 3-aminopropanal + H2O2; thermospermine + O2 + H2O = 3-aminopropanal + spermidine + H2O2
- Polyamine oxidase 5 (EC 1.5.3.-), 1 protein: spermine + O2 + H2O = 3-aminopropanal + spermidine + H2O2; norspermine + O2 + H2O = norspermidine + 3-aminopropanal + H2O2; thermospermine + O2 + H2O = 3-aminopropanal + spermidine + H2O2
- Polyamine oxidase 6 (EC 1.5.3.-), 1 protein
- Polyamine oxidase 7 (EC 1.5.3.-), 1 protein: spermine + O2 + H2O = 3-aminopropanal + spermidine + H2O2; N(1)-acetylspermine + O2 + H2O = 3-acetamidopropanal + spermidine + H2O2; norspermine + O2 + H2O = norspermidine + 3-aminopropanal + H2O2; spermidine + O2 + H2O = 3-aminopropanal + putrescine + H2O2; N(1)-acetylspermidine + O2 + H2O = 3-acetamidopropanal + putrescine + H2O2; thermospermine + O2 + H2O = 3-aminopropanal + spermidine + H2O2
